EC 4.1.99.16: geosmin synthase (BRENDA)
Reaction: (1E,4S,5E,7R)-germacra-1(10),5-dien-11-ol + H2O = (-)-geosmin + acetone
Class: Lyases > Carbon-carbon lyases > Other carbon-carbon lyases
Synonyms: geoA, spterp13
MetaCyc pathways: geosmin biosynthesis

Cane, D.E.; He, X.; Kobayashi, S.; Omura, S.; Ikeda, H. Geosmin biosynthesis in Streptomyces avermitilis. Molecular cloning, expression, and mechanistic study of the germacradienol/geosmin synthase (2006), J. Antibiot., 59, 471-479.
Organisms: Streptomyces avermitilis
Protein: geoA (Q82L49) (germacradienol/geosmin synthase)
Substrates and products: (2E,6E)-farnesyl diphosphate + H2O -> (4S,7R)-germacra-1(10)E,5E-diene-11-ol + (7S)-germacrene D + geosmin + ? (overall reaction of germacradienol/geosmin synthase; product: presence of Mg2+, synthesis of 66% (4S,7R)-germacra-1(10)E,5E-diene-11-ol, 24% (7S)-germacrene D, 8% geosmin, and 2% of a hydrocarbon, tentatively assigned the structure of octalin); nerolidyl diphosphate is excluded as an intermediate in the enzymatic formation of germacradienol, germacrene D, and geosmin
Metals and ions: Co2+ (10-20% of the activity with Mg2+); Cu2+ (10-20% of the activity with Mg2+); Fe2+ (50% of the activity with Mg2+); Mg2+ (preferred divalent cation, maximum activity at 10 mM); Mn2+ (10-20% of the activity with Mg2+); absolute requirement for a divalent cation. No activity with Ni2+ or Ca2+; Zn2+ (50% of the activity with Mg2+)
KM: 0.000075 mM for (2E,6E)-farnesyl diphosphate (pH 8.2, 30°C)
kcat: 0.0031 s-1 for (2E,6E)-farnesyl diphosphate (pH 8.2, 30°C)
Function: physiological function (mutants with a deleted geoA are unable to produce either germacradienol or geosmin)
pH optimum: 7.6-9
Cloning: expression in Escherichia coli
Names used: geoA

Jiang, J.; Cane, D.E. Geosmin biosynthesis. Mechanism of the fragmentation-rearrangement in the conversion of germacradienol to geosmin (2008), J. Am. Chem. Soc., 130, 428-429.
Organisms: Streptomyces coelicolor
Protein: cyc2 (Q9X839) (C-terminal domain; germacradienol/germacrene D synthase)
Reaction and mechanism: (1E,4S,5E,7R)-germacra-1(10),5-dien-11-ol + H2O = (-)-geosmin + acetone (conversion of germacradienol to geosmin results in the release of the three-carbon side chain as acetone and involves a 1,2-hydride shift of the bridgehead hydrogen exclusively into ring B of geosmin)
Substrates and products: (1E,4S,5E,7R)-germacra-1(10),5-dien-11-ol + H2O -> (-)-geosmin + acetone (catalysed by the C-terminal domain of the bifunctional enzyme); conversion of germacradienol to geosmin results in the release of the three-carbon side chain as acetone and involves a 1,2-hydride shift of the bridgehead hydrogen exclusively into ring B of geosmin

Singh, B.; Oh, T.J.; Sohng, J.K. Exploration of geosmin synthase from Streptomyces peucetius ATCC 27952 by deletion of doxorubicin biosynthetic gene cluster (2009), J. Ind. Microbiol. Biotechnol., 36, 1257-1265.
Organisms: Streptomyces peucetius, Streptomyces peucetius ATCC 27952
Protein: B0FLN6 [Streptomyces peucetius, Streptomyces peucetius ATCC 27952]
Function: physiological function (deletion of the doxorubicin gene cluster results in increased cell growth rate along with detectable production of geosmin. Overexpression of the spterp13 gene in the Streptomyecs peucetius doxorubicin mutant leads to 2.4fold enhanced production of geosmin) [Streptomyces peucetius]
Names used: spterp13 [Streptomyces peucetius]

Giglio, S.; Saint, C.; Monis, P. Expression of the geosmin synthase gene in the cyanobacterium Anabaena circinalis AWQC318 (2011), J. Phycol., 47, 1338-1343.
Organisms: Dolichospermum circinale, Dolichospermum circinale AWQC318
Protein: i.e. ANA318, isolated at the Australian Water Quality Centre in 1995 from a sample sourced from Pejar Dam in Goulburn, NSW, Australia, during a taste and odor episode [Dolichospermum circinale, Dolichospermum circinale AWQC318]
Function: geosmin synthesis (and geosmin synthase expression) appears to be coordinated with cell growth [Dolichospermum circinale]
Localisation: extracellular [Dolichospermum circinale]; intracellular [Dolichospermum circinale]
Source tissue: relative enzyme expression analysis, enzyme expression under conditions of continuous light illumination and the removal of light as a stimulus appears to be constitutive, the decrease in geosmin synthase transcription post maximum cell numbers and stationary phase suggests that a decrease in isoprenoid synthesis may occur before a decrease in the transcription of ribosomal units as the process of cell death is initiated [Dolichospermum circinale]
Cloning: relative enzyme expression analysis [Dolichospermum circinale]

Schifrin, A.; Khatri, Y.; Kirsch, P.; Thiel, V.; Schulz, S.; Bernhardt, R. A single terpene synthase is responsible for a wide variety of sesquiterpenes in Sorangium cellulosum Soce56 (2016), Org. Biomol. Chem., 14, 3385-3393 .
Organisms: Sorangium cellulosum, Sorangium cellulosum Soce56
Protein: sce1440 (A9F845) [Sorangium cellulosum, Sorangium cellulosum Soce56]
Natural substrates and products: (1E,4S,5E,7R)-germacra-1(10),5-dien-11-ol + H2O -> (-)-geosmin + acetone [Sorangium cellulosum, Sorangium cellulosum Soce56]
Substrates and products: the geosmin synthase sce1440 from Sorangium cellulosum strain Soce56 is very substrate-specific [Sorangium cellulosum, Sorangium cellulosum Soce56]
Function: evolution (identification of Sesquiterpene synthase orthologues of sce1440 in the genomes of myxobacterial strains, overview) [Sorangium cellulosum]; metabolism (the enzyme is one of only three type I terpene synthases (TSs, sce1440, sce6369, sce8552) and one type II TS (sce4636), responsible for the production of at least 17 sesquiterpenes in Sorangium cellulosum) [Sorangium cellulosum]
Cloning: gene sce1440, recombinant expression in Escherichia coli [Sorangium cellulosum]
Names used: sce1440 [Sorangium cellulosum]

Harris, G.G.; Lombardi, P.M.; Pemberton, T.A.; Matsui, T.; Weiss, T.M.; Cole, K.E.; Koeksal, M.; Murphy, F.V.; Vedula, L.S.; Chou, W.K.; Cane, D.E.; Christianson, D.W. Structural studies of geosmin synthase, a bifunctional sesquiterpene synthase with alpha-alpha domain architecture that catalyzes a unique cyclization fragmentation reaction sequence (2015), Biochemistry, 54, 7142-7155 .
Organisms: Streptomyces coelicolor, Streptomyces coelicolor ATCC BAA-471 / A3(2) / M145
Protein: cyc2 (Q9X839) [Streptomyces coelicolor, Streptomyces coelicolor ATCC BAA-471 / A3(2) / M145]
Reaction and mechanism: (1E,4S,5E,7R)-germacra-1(10),5-dien-11-ol + H2O = (-)-geosmin + acetone (the active site in the N-terminal domain of enzyme ScGS catalyzes the ionization-dependent cyclization of FPP to form diphosphate and two cyclic products: germacradienol (major product, 85%) and germacrene D (minor product, 15%). After dissociation from the N-terminal domain, germacradienol is rebound to the active site of the C-terminal domain where it is converted to geosmin in a protonation-dependent cyclization reaction accompanied by the elimination of acetone through a retro-Prins reaction. The tandem cyclization-fragmentation reactions catalyzed by ScGS require two distinct active sites, a unique alphaalpha domain architecture is predicted for ScGS based on primary structure analysis) [Streptomyces coelicolor]
Natural substrates and products: (1E,4S,5E,7R)-germacra-1(10),5-dien-11-ol + H2O -> (-)-geosmin + acetone [Streptomyces coelicolor, Streptomyces coelicolor ATCC BAA-471 / A3(2) / M145]; geosmin synthase is a bifunctional sesquiterpene synthase with alpha-alpha domain architecture that catalyzes a unique cyclization fragmentation reaction sequence [Streptomyces coelicolor, Streptomyces coelicolor ATCC BAA-471 / A3(2) / M145]
Substrates and products: geosmin synthase from Streptomyces coelicolor (ScGS) catalyzes an unusual, metal-dependent terpenoid cyclization and fragmentation reaction sequence. Two distinct active sites are required for catalysis: the N-terminal domain catalyzes the ionization and cyclization of farnesyl diphosphate to form germacradienol and inorganic pyrophosphate (PPi), and the C-terminal domain catalyzes the protonation, cyclization, and fragmentation of germacradienol to form geosmin and acetone through a retro-Prins reaction. The enzyme has an alpha,alpha domain architecture, each domain contains the metal-binding motifs typical of a class I terpenoid cyclase, and each domain requires Mg2+ for catalysis. There is no direct channel for transfer of the intermediate from the active site of the N-terminal domain to that of the C-terminal domain. It is a diiffusive transfer of the germacradienol intermediate [Streptomyces coelicolor, Streptomyces coelicolor ATCC BAA-471 / A3(2) / M145]
Metals and ions: Mg2+ (each enzyme domain requires Mg2+ for catalysis, binding structure analysis at the N-terminal domain, overview) [Streptomyces coelicolor]
Function: neither full-length ScGS nor constructs of the C-terminal domain can be crystallized, but homology models of the C-terminal domain are constructed based on about 36% sequence identity with the N-terminal domain, analysis of the crystal structure of the N-terminal domain in unliganded or liganded form, overview. Possible alpha,alpha domain architectures as frameworks for bifunctional catalysis [Streptomyces coelicolor]; physiological function (geosmin is a powerful odorant with an extremely low human detection threshold of less than 10 parts-per-trillion, and is mainly responsible for the characteristic odor of freshly turned earth. Although geosmin contributes to the pleasant, earthy flavor of beets, it is also a commonly occurring contaminant of musty-tasting water, wine, and fish. Geosmin is not known to cause human disease, but its detection and elimination from potable water sources is a critical environmental and water quality issue) [Streptomyces coelicolor]
Subunits: geosmin synthase has alpha-alpha domain architecture. The N-terminal domain and the C-terminal domain are separated by a 41-residue linker and share 28% and 29% amino acid sequence identity, respectively, with pentalenene synthase. Each domain contains characteristic metal ion-binding motifs of class I terpenoid cyclases. The aspartate-rich motif is found as D86DHFLE91 and D455DYYP459, and the NSE/DTE motif is found as N229DLFSYQRE237 and N598DVFSYQKE606. The C-terminal domain is also predicted to adopt an alpha fold homologous to that of the N-terminal domain based on approximately 36% amino acid sequence identity between these domains. Primary, secondary and quarternary enzyme structrue analysis, and homology modeling, overview [Streptomyces coelicolor]
Crystal structure: purified recombinant N-terminal domain of ScGS, unliganded and in complex with 3 Mg2+ ions and alendronate, mixing of 600 nl of 7 mg/ml protein in 25 mM Tris, pH 8.2, 5 mM MgCl2, 10 mM BME, and 1.5 mM sodium alendronate, with 600 nl of precipitant solution containing 0.2 M sodium acetate trihydrate, pH 7.0, and 20% w/v PEG 3350, and equilibration against 0.1 ml of reservoir solution at room temperature, X-ray diffraction structure determination and analysis at 2.4 A resolution. Neither full-length ScGS nor constructs of the C-terminal domain can be crystallized, but homology models of the C-terminal domain are constructed based on about 36% sequence identity with the N-terminal domain [Streptomyces coelicolor]
Cloning: gene cyc2, recombinant expression of C-terminally His6-tagged full-length enzyme and of the N-terminal domain of ScGS (residues 1-366) in Escherichia coli strain BL21(DE3)pLysS , subcloning in Escherichia coli strain XL-1 Blue [Streptomyces coelicolor]
Purification: recombinant C-terminally His6-tagged full-length enzyme from Escherichia coli strain BL21(DE3)pLysS by nickel affinity chromatography, recombinant N-terminal domain of ScGS (residues 1-366) from Escherichia coli strain BL21(DE3)pLysS by ammonium sulfate fractionation, adsorption chromatography on methyl resin, gel filtration, and ultrafiltartion [Streptomyces coelicolor]
Names used: Cyc2 [Streptomyces coelicolor]; ScGS [Streptomyces coelicolor]

Zhou, W.; Li, G.; Gao, X.; Dai, L.; Guo, L.; Wang, S. Cloning and expression analysis of geosmin synthase gene from Aphanizomenon gracile (2015), Chin. J. Appl. Environ. Biol., 21, 824-829 .
Organisms: Aphanizomenon gracile, Aphanizomenon gracile WH-1
Protein: A0A0D5W9R1 [Aphanizomenon gracile, Aphanizomenon gracile WH-1]
Natural substrates and products: (1E,4S,5E,7R)-germacra-1(10),5-dien-11-ol + H2O -> (-)-geosmin + acetone [Aphanizomenon gracile, Aphanizomenon gracile WH-1]
Function: physiological function (the enzyme is responsible for geosmin biosynthesis. Geosmin is a secondary metabolite responsible for earthy odors. The occurrence of geosmin has great impact on the quality of water environment. Analysis of the geosmin production under d ifferent environments) [Aphanizomenon gracile]
Cloning: gene geo, cloning of full-length of geosmin synthase gene from Aphanizomenon gracile strain WH-1, DNA and amino acid sequence determination and analysis, phylogenetic tree, real time PCR is applied to quantify the geosmin production in different light and temperature. Low temperature (15°C), high light intensity (0.035 mmol/s/m) and continuous light illumination are beneficial to the expression of geo. The successful amplification of geosmin synthase gene verifies that hiTAIL-PCR is an effective and simple procedure of low cost [Aphanizomenon gracile]
Names used: geo [Aphanizomenon gracile]